Text mining of the figure suggests these Homo sapiens genes: MBTPS1, GNAO1, GNAI1, GNAI2, GNAI3, GNAT1, GNAT2, GNAT3, GNAZ, GNAS, GNAL, GNAQ, GNA11, GNA14, GNA15, GNA12, GNA13, S1PR1, S1PR2, S1PR3, S1PR4, S1PR5

Caption: Simplified pathway diagram showing inter-relationship between ceramide, sphingosine, and sphingosine-1-phosphate. Immune responses can include effector T cells entering systemic circulation in response to S1P binding to S1P1 receptors [].
Paper: An Update on Sphingosine-1-Phosphate and Lysophosphatidic Acid Receptor Transcripts in Rodent Olfactory Mucosa. JT. Toebbe, et al. Int J Mol Sci. 2022 Apr;23(8):4343. PMC9032240, F2
Pathway figure: An Update on Sphingosine-1-Phosphate and Lysophosphatidic Acid Receptor Transcripts in Rodent Olfactory Mucosa
